Organism: Homo sapiens

Regulation collected from pathway and interaction resources:
- E2F4 (Transcription factor E2F4) regulates transcription of [this gene product] [HTRIdb; PMID 17531812]

Intercellular roles and location: intracellular, plasma membrane

Target: PLEKHG4B
Identifier: Q96PX9
Protein name: Pleckstrin homology domain-containing family G member 4B